Trim8 (MGI:MGI:1933302)
GO-CAM causal activity model. Organism: Mus musculus.

Annotated activities:
- Trim8 acts causally upstream of or within stem cell population maintenance [mutant phenotype: PMID 21689689]
- Trim8 acts causally upstream of or within positive regulation of protein localization to nucleus (primary input Stat3) [mutant phenotype: PMID 21689689]
- Trim8 has protein binding; input Trim8 [physical interaction: PMID 11331580]
- Trim8 has protein binding; input Hsp90ab1 [physical interaction: PMID 21689689]
Other statements:
- Trim8 (located in cytosol) [direct assay: PMID 21689689]
- Trim8 (located in nucleus) [direct assay: PMID 11331580]